One subsystem of Thomas2014 - The effect of aspirin resistance on platelet metabolism (constraint-based modelling) (BioModels MODEL1401290000), a genome-scale metabolic model of an unnamed organism: 6 reactions and 7 genes.

- Phenylacetaldehyde cytosol + Nicotinamide adenine dinucleotide cytosol + H2O cytosol → 2 H+ cytosol + Phenylacetic acid cytosol + Nicotinamide adenine dinucleotide - reduced cytosol in the cytosol. aldehyde dehydrogenase (phenylacetaldehyde, NAD), encoded by 218 or 220 or 221 or 222.
- L-Phenylalanine cytosol + H+ cytosol → Phenethylamine cytosol + CO2 cytosol in the cytosol. L-Phenylalanine carboxy-lyase (EC 4.1.1.28, 4.1.1.53), encoded by 1644.
- O2 cytosol + Phenethylamine cytosol + H2O cytosol → Phenylacetaldehyde cytosol + Hydrogen peroxide cytosol + Ammonium cytosol in the cytosol. Phenethylamine oxidase (EC 1.4.3.21, 1.4.3.22, 1.4.3.4), encoded by 4128 or 4129.
- Nicotinamide adenine dinucleotide phosphate cytosol + Phenylacetaldehyde cytosol + H2O cytosol → 2 H+ cytosol + Nicotinamide adenine dinucleotide phosphate - reduced cytosol + Phenylacetic acid cytosol in the cytosol. aldehyde dehydrogenase (phenylacetaldehyde, NADP) (EC 1.2.1.19, 1.2.1.5), encoded by 218 or 220 or 221 or 222.
- Coenzyme A cytosol + ATP cytosol + Phenylacetic acid cytosol → Diphosphate cytosol + AMP cytosol + Phenylacetyl-CoA cytosol in the cytosol. phenylacetate-CoA ligase (EC 6.2.1.30), no gene assigned.
- L-Glutamine cytosol + Phenylacetyl-CoA cytosol → Coenzyme A cytosol + alpha-N-Phenylacetyl-L-glutamine cytosol in the cytosol. Phenylacetyl-CoA:L-glutamine alpha-N-phenylacetyltransferase (EC 2.3.1.14), no gene assigned.

Subsystem: Phenylalanine metabolism